hsa-miR-4424
Homo sapiens, DIANA-TarBase

Experimentally supported targets (24):
BAZ2B BCLAF1 CCNT2 CNIH1 DYRK2 EDRF1 ELL2 FOSL1 GIGYF1 HADHA HEATR1 HSPA1A ITGB8 LRRC59 MACC1 NUSAP1 RPS20 SAMSN1 SLC25A12 SLC61A1 TAOK1 UBQLN1 UBR7 ZNF827
